A pathway in Homo sapiens.

How the pathway is wired:
- mBDNF binds NTRK2 [neuron]
- NTRK2 [neuron] -> SLC12A5 [neuron] (dashed line)
- NTRK2 [neuron] -> PKC [neuron]
- NTRK2 [neuron] -> PLCG1 [neuron]
- NTRK2 [neuron] -> SHC1 [neuron]
- NTRK2 [neuron] -> [MAPK] [neuron]
- PKC [neuron] -> PIK3CA:PIK3CB:PIK3R1:PIK3R2:PIK3R3:PIK3CG complex
- PIK3CA:PIK3CB:PIK3R1:PIK3R2:PIK3R3:PIK3CG complex -> GABRA1:AP2A1:AP2A2:AP2B1:GABRA2:GABRA3:GABRA4:GABRA5:GABRA6:GABRB1:GABRB2:GABRB3:GABRG1:GABRG2:GABRG3:GABRD:GABRE:GABRP:GABRQ complex
- PLCG1 [neuron] -> CREB1 [nucleus]
- CREB1 [nucleus] -> GABA gene expression [nucleus]
- SHC1 [neuron] -> CREB1 [nucleus]
- [MAPK] [neuron] -> CREB1 [nucleus]
- proBDNF binds NGFR [neuron]
- NGFR [neuron] -> SLC12A5 [neuron] (dashed line)
- NGFR [neuron] -> JAK2 [neuron]
- NGFR [neuron] -> (RHOA, ROCK1)
- SLC12A5 [neuron] -> SLC12A5 [neuron]
- JAK2 [neuron] -> STAT3 [neuron]
- STAT3 [neuron] -> CREM [nucleus]
- CREM [nucleus] -| GABA gene expression [nucleus]
- (RHOA, ROCK1) -> PTEN [neuron]
- PTEN [neuron] -| PIK3CA:PIK3CB:PIK3R1:PIK3R2:PIK3R3:PIK3CG complex

Members (38): GABRA1, PLCG1, BDNF, RHOA, AP2A1, CREM, CREB1, STAT3, SLC12A5, NTRK2, NGFR, PTEN, PIK3CA, PIK3CB, PIK3R1, PIK3R2, PIK3R3, PIK3CG, AP2A2, AP2B1, ROCK1, JAK2, SHC1, GABRA2, GABRA3, GABRA4, GABRA5, GABRA6, GABRB1, GABRB2, GABRB3, GABRG1, GABRG2, GABRG3, GABRD, GABRE, GABRP, GABRQ

Pathway name: mBDNF and proBDNF regulation of GABA neurotransmission
Organism: Homo sapiens. WikiPathways WP4829.
Classified as: epilepsy; brain-derived neurotrophic factor signaling pathway; neuron

This pathway depicts the regulation of GABA receptor surface expression of BDNF signaling. 
BDNF can be secreted in both a mature form (mBDNF) and a precursor form (proBDNF), both of which modulate GABA synaptic transmission in neurons. 

mBDNF activates TrkB receptors leading to an inhibition of GABAAR endocytosis and a consequent increase in cell surface expression of these receptors through the PI 3-kinase and the PKC signaling pathway. In addition, BDNF/TrkB signaling regulates GABAAR and KCC2 at the transcriptional level through the Shc, PLCg and MAP/ERK pathways. 
proBDNF activates NGFR, which decreases GABAARs cell surface expression through the RhoA/ROCK/PTEN pathway, through dephosphorylation of GABAAR followed by endocytosis and degradation of internalized receptors. proBNDF/NGFR signaling also leads to the transcriptional repression of GABAAR synthesis through JAK2/STAT3/CREM. The proBDNF/NGFR signaling also decreases KCC2 expression.


This pathway is based on figure 1 from Porcher et al.

Linked pathways: MAPK
Diagram labels: Endocytosis?; Neuron; Nucleus
Notes on components:
- JAK2: CAV2; caveolin 2
References:
- Kittler JT et al. (2000) Constitutive endocytosis of GABAA receptors by an association with the adaptin AP2 complex modulates inhibitory synaptic currents in hippocampal neurons. J Neurosci. PMID 11050117
- Porcher C et al. (2018) Mechanism of BDNF Modulation in GABAergic Synaptic Transmission in Healthy and Disease Brains. Front Cell Neurosci. PMID 30210299